Defense Responses of Cucumber and Cowpea to Frankliniella occidentalis Infestation Influence the Growth, Development, and Host Preferences of the Pest
Defense Responses of Cucumber and Cowpea to Frankliniella occidentalis Infestation Influence the Growth, Development, and Host Preferences of the Pest. Ruixin Chen, et al. Plants (Basel). 2026 Mar;15(5). PMC12986813, F6

Changes in the phenylpropanoid biosynthesis and plant hormone signaling pathways in cowpeas

Possible Homo sapiens genes, matched automatically to the figure's text: BIN2
